Porphyrins
Homo sapiens, Comparative Toxicogenomics Database, MeSH D011166

Porphyrins results in increased expression of mRNA:
- BAX, BCL2, CASP3, CASP8, CAT, SOD1, SOD2 (PMID 26468117)
- KEAP1, NFE2L2 (PMID 31385236)

Porphyrins results in decreased expression of protein:
- CAT, SOD1, SOD2 (PMID 26468117)

Porphyrins results in decreased activity of protein:
- ABCG2 (PMID 34717915)

Porphyrins analog results in decreased activity of protein:
- ANPEP (PMID 19189318)

Porphyrins results in decreased expression of mRNA:
- GPX1 (PMID 26468117)

Interactions in context:
- Porphyrins inhibits the reaction [ABCG2 protein results in decreased susceptibility to Irinotecan] (PMID 34717915)
- Porphyrins inhibits the reaction [ABCG2 protein results in increased export of bisbenzimide ethoxide trihydrochloride] (PMID 34717915)
- Porphyrins inhibits the reaction [ABCG2 protein results in increased export of Mitoxantrone] (PMID 34717915)

Effects on cell and tissue processes:
- Porphyrins inhibits the reaction [[ABCG2 protein results in decreased susceptibility to Irinotecan] which results in increased cellular metabolic process], in HEK293 Cells (PMID 34717915)
- Porphyrins inhibits the reaction [[ABCG2 protein results in decreased susceptibility to Irinotecan] which results in increased cellular metabolic process], in Lung, Cell Line, Tumor (PMID 34717915)
- Porphyrins inhibits the reaction [[ABCG2 protein results in decreased susceptibility to Irinotecan] which results in increased cellular metabolic process], in Pancreas, Cell Line, Tumor (PMID 34717915)
- Porphyrins results in increased DNA modification, in Prostate, Cell Line, Tumor (PMID 26468117)
- [Porphyrins results in increased DNA modification] which results in increased abundance of 8-Hydroxy-2'-Deoxyguanosine, in Prostate, Cell Line, Tumor (PMID 26468117)
- Porphyrins results in decreased lipid oxidation, in Keratinocytes, Cell Line (PMID 31385236)
- [Porphyrins results in decreased lipid oxidation] which results in decreased abundance of Thiobarbituric Acid Reactive Substances, in Keratinocytes, Cell Line (PMID 31385236)
- Porphyrins results in increased positive regulation of cell death, in HT29 Cells (PMID 26674755)
- Porphyrins results in decreased positive regulation of cell population proliferation, in HT29 Cells (PMID 26674755)
- Porphyrins results in decreased positive regulation of cell population proliferation, in Prostate, Cell Line, Tumor (PMID 26468117)
- Porphyrins results in decreased positive regulation of glutathione peroxidase activity, in Prostate, Cell Line, Tumor (PMID 26468117)
- Porphyrins results in increased positive regulation of hydrogen peroxide biosynthetic process, in Keratinocytes, Cell Line (PMID 31385236)
- Porphyrins results in decreased positive regulation of mitotic cell cycle, in Prostate, Cell Line, Tumor (PMID 26468117)
- Porphyrins results in increased positive regulation of nitric oxide biosynthetic process, in Keratinocytes, Cell Line (PMID 31385236)
- Porphyrins results in increased positive regulation of superoxide anion generation, in Prostate, Cell Line, Tumor (PMID 26468117)
- Porphyrins results in increased protein oxidation, in Keratinocytes, Cell Line (PMID 31385236)
- Porphyrins affects regulation of cell population proliferation, in Keratinocytes, Cell Line (PMID 31385236)
